Organism: Shigella flexneri

Sub-pathway: D-glyceraldehyde 3-phosphate and pyruvate from 2-dehydro-3-deoxy-D-gluconate
Step 2 of 2: KHG/KDPG aldolase, gene SF1860, UniProt P0A958, EC 4.1.3.42, 4.1.2.14
  2-dehydro-3-deoxy-6-phospho-D-gluconate = D-glyceraldehyde 3-phosphate + pyruvate [RHEA:17089]
  (4S)-4-hydroxy-2-oxoglutarate = glyoxylate + pyruvate [RHEA:35639]
  Location: Cytoplasm
  Evidence for the pathway: by similarity

Pathway: 2-dehydro-3-deoxy-D-gluconate degradation (carbohydrate acid metabolism) in Shigella flexneri.
